MNXR131436: reaction in the MetaNetX namespace

Reaction: S-adenosyl-L-homocysteine (MNXM1102167) + N-Acetyl-8-O-methyl-neuraminate (MNXM168436) = N-acetylneuraminate (MNXM1106046) + (S)-S-adenosyl-L-methionine (MNXM1363766)
Not balanced or not checked.
EC numbers: 2.1.1

The same reaction in each source database:
- SABIO-RK 12677: S-Adenosyl-L-methionine + N-Acetylneuraminate = S-Adenosyl-L-homocysteine + N-Acetyl-8-O-methyl-neuraminate
